LCN1 (lipocalin 1 (tear prealbumin))
Signalling relations curated in SPIKE. Organism: Homo sapiens.

- Upstream: ATM regulates (effect not stated) LCN1 by phosphorylation. Shelly
- Upstream: ATR regulates (effect not stated) LCN1 by phosphorylation. QIN [Mu 2007, PMID 17478428]
- Interacts with: KHK (Y2H) [PMID 17145710, 17353931]